Old World arenavirus glycoprotein
KEGG ortholog K24320
Symbol: GPC

Pathways
Viral genome structure (map03230)
Virion - Lassa virus and SFTS virus (map03273)

Functional classification
KEGG Orthology (KO) > Brite Hierarchies > Viral protein families > Viral proteins
KEGG Orthology (KO) > Brite Hierarchies > Viral protein families > Viral fusion proteins
Viral proteins > -ssRNA viruses > Mammarenavirus
Viral fusion proteins > Class I fusion proteins > Arenaviridae

References
Auperin DD and McCormick JB. Nucleotide sequence of the Lassa virus (Josiah strain) S genome RNA and amino acid sequence comparison of the N and GPC proteins to other arenaviruses. Virology 168:421-5 (1989) PMID:2916333
Cao W et al. Identification of alpha-dystroglycan as a receptor for lymphocytic choriomeningitis virus and Lassa fever virus. Science 282:2079-81 (1998) PMID:9851928
